gcn3
Schizosaccharomyces pombe, Gene Ontology annotations (PomBase)

Regulator gene: SPCC11E10.07c, translation initiation factor eIF2B alpha subunit Gcn3

Targets (1):
- tif211 (SPAC3G9.09c), translation initiation factor eIF2 subunit alpha: target of guanyl-nucleotide exchange factor activity, experiment, during or as part of cytoplasmic translational initiation, PMID 27627185
